ArgR regulon
Vibrio shilonii AK1, RegPrecise 3

Biological process: Arginine biosynthesis; Arginine degradation
Effector: Arginine
Regulator family: ArgR
Regulator locus tag: VSAK1_07644
Regulog: ArgR - Vibrionales
Regulator type: Transcription factor
Regulation mode: repressor (activator)
Size: 15 genes in 8 operons
Method: comparative genomics reconstruction; positions are relative to the first gene's start codon

Regulated operons:
- arcA. Site: TACGTTTTTTTATGCACA at -248 (score 3.9). Genes: arcA (VSAK1_02034): Arginine deiminase (EC 3.5.3.6).
- artP-artI-artQ-artM. Sites: TTAAAATTTTTATACATT at -84 (score 4.2); AATGATTTTTAATGCAGT at -26 (score 4.1). Genes: artP (VSAK1_21964): Arginine ABC transporter, ATP-binding protein; artI (VSAK1_21959): Arginine ABC transporter, substrate-binding protein; artQ (VSAK1_21954): Arginine ABC transporter, permease protein 1; artM (VSAK1_21949): Arginine ABC transporter, permease protein 2.
- argH. Sites: TTTGAATATTTATGTGAA at -170 (score 4.3); AATGAATTTTTACTTTAT at -149 (score 4.3). Genes: argH (VSAK1_09423): Argininosuccinate lyase (EC 4.3.2.1) / N-acetylglutamate synthase (EC 2.3.1.1).
- argC-argB-argG. Sites: AACACATATTAAATCAAA at -136 (score 4.3); AATGAATAAAAAATCAAT at -115 (score 4.9). Genes: argC (VSAK1_09443): N-acetyl-gamma-glutamyl-phosphate reductase (EC 1.2.1.38); argB (VSAK1_09438): Acetylglutamate kinase (EC 2.7.2.8); argG (VSAK1_09433): Argininosuccinate synthase (EC 6.3.4.5).
- argE. Sites: ATTGATTTTTTATTCATT at -84 (score 4.7); TTTGATTTAATATGTGTT at -63 (score 4.1). Genes: argE (VSAK1_09448): Acetylornithine deacetylase (EC 3.5.1.16).
- argD-astA-astD. Sites: TTTACTTATTAAATTGAA at -345 (score 3.8); AATAATTGTAAATACAAT at -150 (score 3.9). Genes: argD (VSAK1_09328): Acetylornithine aminotransferase (EC 2.6.1.11) / N-succinyl-L,L-diaminopimelate aminotransferase (EC 2.6.1.17) / Succinylornithine transaminase (EC 2.6.1.81); astA (VSAK1_09323): Arginine N-succinyltransferase (EC 2.3.1.109); astD (VSAK1_09318): Succinylglutamic semialdehyde dehydrogenase (EC 1.2.1.71).
- argA. Site: ACTGAATAAAAAGTCATT at -128 (score 4.3). Genes: argA (VSAK1_08616): N-acetylglutamate synthase (EC 2.3.1.1).
- argF. Sites: ATGGCATTTAAACATAAT at -134 (score 3.6); TAAACATAATTATTTATC at -126 (score 3.8); ATTAAATCAAAATACTTA at -80 (score 3.7); TCAAAATACTTATTCACA at -74 (score 3.6); AAAGAATTTTTATGTATA at -53 (score 4.6); TATGTATAAATAAACCAA at -43 (score 3.7). Genes: argF (VSAK1_02029): Ornithine carbamoyltransferase (EC 2.1.3.3).
